# oncostatin M
Type: peptide

Targets:
1. Leukemia inhibitory factor receptor [LIFR|IL6ST] (agonist; human)
2. Oncostatin-M receptor [OSMR|IL6ST] (agonist; human)